mTOR pathway in colorectal cancer: an update
mTOR pathway in colorectal cancer: an update. Maria Giovanna Francipane, et al. Oncotarget. 2014 Jan;5(1):49-66. PMC3960188, F1

Akt activation releases Rheb from the inhibitory effects of TSC1/2 thus allowing mTOR activation. Signaling defects upstream of mTOR in the PI3K/Akt/mTOR pathway (mutations in PTEN, PI3K, Akt and TSCs) lead to mTOR deregulation. Akt can also be a downstream effector of mTOR, due to mTOR association with different protein partners to form two functionally distinct signaling complexes, mTORC1 and mTORC2.

Candidate Homo sapiens genes, from OCR of the figure and alias matching: PTEN, IRS1, TSC1, TSC2, RHEB
Candidate Mus musculus genes, from OCR of the figure and alias matching: Pten, Tsc1, Tsc2, Rheb
